MNXR137375: Transport of fatty acids, extracellular

Reaction: (9Z)-octadecenoate (MNXM1364393) [side 1] = octadecanoyl-9-ene-acid (MNXM20053) [side 2]
Not balanced or not checked. Transport between compartments.

The same reaction in each source database:
- ModelSEED rxn13133 (Transport of fatty acids, extracellular; Transport of fatty acids; U212): octadecanoyl-9-ene-acid [outside] = Oleate [inside]
